Glycine biosynthesis in Acinetobacter baumannii (strain SDF)

Class: Amino-acid biosynthesis

Sub-pathway: glycine from L-serine
Step 1 of 1: Serine hydroxymethyltransferase, gene glyA (ABSDF1459), UniProt B0VLF5, EC 2.1.2.1
  (6R)-5,10-methylene-5,6,7,8-tetrahydrofolate + glycine + H2O = (6S)-5,6,7,8-tetrahydrofolate + L-serine [RHEA:15481]
  Cofactors: pyridoxal 5'-phosphate
  Location: Cytoplasm
  Function: Catalyzes the reversible interconversion of serine and glycine with tetrahydrofolate (THF) serving as the one-carbon carrier. This reaction serves as the major source of one-carbon groups required for the biosynthesis of purines, thymidylate, methionine, and other important biomolecules. Also exhibits THF-independent aldolase activity toward beta-hydroxyamino acids, producing glycine and aldehydes, via a retro-aldol mechanism.
  Evidence for the pathway: by sequence model
